# HDAC7-CTNNB1-YWHAE-YWHAH-YWHAZ complex

Organism: Homo sapiens
Source: CORUM
Cell line: human umbilical vein endothelial cell (HUVEC);
Purification: coimmunoprecipitation; fluorescence technology; mass spectrometry studies of complexes
Reference: PMID 20224040

HDAC7 controls the endothelial cell growth through modulation of beta-catenin. The 14-3-3 proteins seem to affect HDAC7 localization by controlling the stabilization of cytoplasmic HDAC7 and protecting it from proteolysis (PMID: 20224040).

Subunits (5):
- YWHAZ (tyrosine 3-monooxygenase/tryptophan 5-monooxygenase activation protein zeta): 14-3-3 protein zeta/delta
- YWHAE (tyrosine 3-monooxygenase/tryptophan 5-monooxygenase activation protein epsilon): 14-3-3 protein epsilon
- CTNNB1 (catenin beta 1): Catenin beta-1
- HDAC7 (histone deacetylase 7): Histone deacetylase 7
- YWHAH (tyrosine 3-monooxygenase/tryptophan 5-monooxygenase activation protein eta): 14-3-3 protein eta

Synonyms: HDAC7-beta-Catenin-14-3-3 (epsilon,eta,zeta) protein complex
Functions: cytoplasm; beta-catenin binding; histone deacetylase binding; negative regulation of proteolysis; 14-3-3 protein binding; regulation of endothelial cell development
